CellML model, repository ModellingWebLab/weblab-fc: Luo-Rudy Mammalian Ventricular Model I 1991

Publication: PMID 1709839

This model has been curated and unit checked and is known to replicate the published results in PCEnv and COR. A PCEnv session is also available for this model.
In 1991, Ching-hsing Luo and Yoram Rudy published a mathematical model of the ventricular cardiac action potential. This original model is the first of the two Luo-Rudy models, and it has subsequently come to be known as the Luo-Rudy I model. It is a significant update of the Beeler-Reuter mammalian ventricular model (1977) (see the figure below), and like the the Beeler-Reuter model, the Luo-Rudy I model uses Hodgkin-Huxley type equations to calculate ionic currents.
The complete original paper reference is cited below:
A Model of the Ventricular Cardiac Action Potential - Depolarisation, Repolarisation and Their Interaction, Ching-hsing Luo and Yoram Rudy, 1991 Circulation Research , 68, 1501-1526. PubMed ID: 1709839
The membrane physically contains the currents, as indicated by the blue arrows in . The currents act independently and are not connected to each other. Four of the channels encapsulate and contain further components which represent activation and inactivation gates. The addition of an encapsulation relationship informs modellers and processing software that the gates are important parts of the current model. It also prevents any other components that aren't also encapsulated by the parent component from connecting to its gates, effectively hiding them from the rest of the model.
The breakdown of the model into components and the definition of encapsulation and containment relationships between them is somewhat arbitrary. When considering how a model should be broken into components, modellers are encouraged to consider which parts of a model might be re-used and how the physiological elements of the system being modelled are naturally bounded. Containment relationships should be used to provide simple rendering information for processing software (ideally, this will correspond to the layout of the physical system), and encapsulation should be used to group sets of components into sub-models.

Component membrane
  values: V = -83.853 millivolt, R = 8314 joule per kilomole kelvin, T = 310 kelvin, F = 96484.6 coulomb per mole, C = 1 microF per cm2, stim_start = 100 millisecond, stim_end = 1e+11 millisecond, stim_period = 1000 millisecond, stim_duration = 2 millisecond, stim_amplitude = -25.5 microA per cm2
  I_stim = {stim_amplitude if time >= stim_start and time <= stim_end and time - stim_start - floor((time - stim_start) / stim_period) * stim_period <= stim_duration; otherwise 0}
  d(V)/dtime = (-1) / C * (I_stim + i_Na + i_si + i_K + i_K1 + i_Kp + i_b)
Component fast_sodium_current
  values: g_Na = 23 milliS per cm2, shift_INa_inact = 0 millivolt, perc_reduced_inact_for_IpNa = 0
  E_Na = R * T / F * ln(Nao / Nai)
  i_Na = g_Na * m^3 * h * j * (V - E_Na)
Component fast_sodium_current_m_gate
  values: m = 0.00187018
  alpha_m = 0.32 * (V + 47.13) / (1 - exp((-0.1) * (V + 47.13)))
  beta_m = 0.08 * exp((-V) / 11)
  d(m)/dtime = alpha_m * (1 - m) - beta_m * m
Component fast_sodium_current_h_gate
  values: h = 0.980471
  alpha_h = {0.135 * exp((80 + V - shift_INa_inact) / (-6.8)) if V < -40; otherwise 0}
  beta_h = {3.56 * exp(0.079 * (V - shift_INa_inact)) + 310000 * exp(0.35 * (V - shift_INa_inact)) if V < -40; otherwise 1 / (0.13 * (1 + exp((V + 10.66 - shift_INa_inact) / (-11.1))))}
  h_inf = alpha_h * (1 - perc_reduced_inact_for_IpNa / 100) / (alpha_h + beta_h) + perc_reduced_inact_for_IpNa / 100
  tau_h = 1 / (alpha_h + beta_h)
  d(h)/dtime = (h_inf - h) / tau_h
Component fast_sodium_current_j_gate
  values: j = 0.987671
  alpha_j = {((-127140) * exp(0.2444 * (V - shift_INa_inact)) - 3.474e-05 * exp((-0.04391) * (V - shift_INa_inact))) * (V + 37.78) / (1 + exp(0.311 * (V + 79.23 - shift_INa_inact))) if V < -40; otherwise 0}
  beta_j = {0.1212 * exp((-0.01052) * (V - shift_INa_inact)) / (1 + exp((-0.1378) * (V + 40.14 - shift_INa_inact))) if V < -40; otherwise 0.3 * exp((-2.535e-07) * (V - shift_INa_inact)) / (1 + exp((-0.1) * (V + 32 - shift_INa_inact)))}
  j_inf = alpha_j * (1 - perc_reduced_inact_for_IpNa / 100) / (alpha_j + beta_j) + perc_reduced_inact_for_IpNa / 100
  tau_j = 1 / (alpha_j + beta_j)
  d(j)/dtime = (j_inf - j) / tau_j
Component slow_inward_current
  values: P_si = 0.09 milliS per cm2
  E_si = 7.7 - 13.0287 * ln(Cai / 1)
  i_si = P_si * d * f * (V - E_si)
Component slow_inward_current_d_gate
  values: d = 0.00316354
  alpha_d = 0.095 * exp((-0.01) * (V - 5)) / (1 + exp((-0.072) * (V - 5)))
  beta_d = 0.07 * exp((-0.017) * (V + 44)) / (1 + exp(0.05 * (V + 44)))
  d(d)/dtime = alpha_d * (1 - d) - beta_d * d
Component slow_inward_current_f_gate
  values: f = 0.994279
  alpha_f = 0.012 * exp((-0.008) * (V + 28)) / (1 + exp(0.15 * (V + 28)))
  beta_f = 0.0065 * exp((-0.02) * (V + 30)) / (1 + exp((-0.2) * (V + 30)))
  tau_f = 1 / (alpha_f + beta_f)
  d(f)/dtime = alpha_f * (1 - f) - beta_f * f
Component time_dependent_potassium_current
  values: g_K_max = 0.282 milliS per cm2, PR_NaK = 0.01833
  g_K = g_K_max * sqrt(Ko / 5.4)
  E_K = R * T / F * ln((Ko + PR_NaK * Nao) / (Ki + PR_NaK * Nai))
  i_K = g_K * X * Xi * (V - E_K)
Component time_dependent_potassium_current_X_gate
  values: X = 0.166477
  alpha_X = 0.0005 * exp(0.083 * (V + 50)) / (1 + exp(0.057 * (V + 50)))
  beta_X = 0.0013 * exp((-0.06) * (V + 20)) / (1 + exp((-0.04) * (V + 20)))
  d(X)/dtime = alpha_X * (1 - X) - beta_X * X
Component time_dependent_potassium_current_Xi_gate
  Xi = {2.837 * (exp(0.04 * (V + 77)) - 1) / ((V + 77) * exp(0.04 * (V + 35))) if V > -100; otherwise 1}
Component time_independent_potassium_current
  g_K1 = 0.6047 * sqrt(Ko / 5.4)
  E_K1 = R * T / F * ln(Ko / Ki)
  i_K1 = g_K1 * K1_infinity * (V - E_K1)
Component time_independent_potassium_current_K1_gate
  alpha_K1 = 1.02 / (1 + exp(0.2385 * (V - E_K1 - 59.215)))
  beta_K1 = (0.49124 * exp(0.08032 * (V + 5.476 - E_K1)) + 1 * exp(0.06175 * (V - (E_K1 + 594.31)))) / (1 + exp((-0.5143) * (V - E_K1 + 4.753)))
  K1_infinity = alpha_K1 / (alpha_K1 + beta_K1)
Component plateau_potassium_current
  values: g_Kp = 0.0183 milliS per cm2
  E_Kp = E_K1
  Kp = 1 / (1 + exp((7.488 - V) / 5.98))
  i_Kp = g_Kp * Kp * (V - E_Kp)
Component background_current
  values: E_b = -59.87 millivolt, g_b = 0.03921 milliS per cm2
  i_b = g_b * (V - E_b)
Component ionic_concentrations
  values: Nao = 140 millimolar, Nai = 18 millimolar, Ki = 145 millimolar, Ko = 5.4 millimolar
Component intracellular_calcium_concentration
  values: Cai = 0.0002 millimolar
  d(Cai)/dtime = (-0.0001) / 1 * i_si + 0.07 * (0.0001 - Cai)